Pathway figure: KEGG pathway analysis
Paper: A Ketogenic Diet Differentially Affects Neuron And Astrocyte Transcription. Scott J. Koppel, et al. J Neurochem. ;157(6):1930-1945. PMC8222170, F4
Text mining of the figure suggests these Mus musculus genes: ap, Gy, tp, Matk, Bad, Loricrin

Caption: A) Venn diagram indicating the number of neuron and astrocyte pathway modules altered by the KD, as well as pathways that overlapped between neurons and astrocytes (n = 7, 7, 7, 6). B) The insulin signaling pathway was upregulated in neurons from KD mice. For each gene transcript displayed, individual mice fed a KD are represented by vertical color bars placed over the gene name to indicate relative expression compared to the mean of the chow cohort for the same gene. Blue reflects a decrease in relative expression, red represents increased relative expression, and grey indicates no change. The color scheme ranges from −1 to +1 indicating a scaled color spectrum. C) The insulin signaling pathway was downregulated in astrocytes from KD mice. In (B) and (C), differences appear clustered around JNK, PI3K, Akt, Ras, Raf, ERK1/2, and PKA. PEPCK deviates from the overall neuron and astrocyte expression shifts, as its expression appears suppressed in neurons and increased in astrocytes.
